KDM5B (lysine demethylase 5B)
Homo sapiens, PhosphoSitePlus regulatory sites

Protein type: Cancer Testis Antigen (CTA); DEMETHYLASE; Demethylase; EC 1.14.11.-; Oxidoreductase; Transcription, coactivator/corepressor
UniProt: Q9UGL1

Modified sites with a known effect (4):
- K242 ubiquitylation: RAEAMNIkIEPEETT | function: intracellular localization; enzymatic activity, induced | process: carcinogenesis, inhibited | note: decreases H3K4Me3 methylation, induces senescence | PMID 25596733
- K242 sumoylation: RAEAMNIkIEPEETT | function: molecular association, regulation; enzymatic activity, induced | process: transcription, induced | other binding: DNA (disrupted) | note: regulates JARID1B demethylase activity | PMID 23970103
- K278 sumoylation: KEMKSSIkQEPIERK | function: molecular association, regulation; enzymatic activity, induced | process: transcription, induced | other binding: DNA (disrupted) | note: regulates JARID1B demethylase activity | PMID 23970103
- S1456 phosphorylation: FKLERERsYELVRSA | function: molecular association, regulation | process: cell cycle regulation; carcinogenesis, induced; transcription, induced | other binding: DNA (disrupted) | note: induces mammosphere formation in cancer cells | PMID 31776402
